Noncanonical Wnt signaling pathway

Organism: Homo sapiens
Source: NCI-Nature Pathway Interaction Database wnt_noncanonical_pathway

Outcomes:
- JNK cascade: positive regulators: RAC1/GTP {active, form 1}
- establishment of cell polarity: positive regulators: JNK family-active (MAPK8) {active}
- calcineurin-NFAT signaling pathway: positive regulators: Ca2+
- calcineurin-NFAT signaling pathway: inhibitors (-): CK1 alpha/NFAT1 {inactive}
- cell migration: positive regulators: ROCK1 {active}

Steps (the source gives no order; links and order are inferred where one step's product is used by another):

(1)
Inputs: CAMKIIA (CAMK2A)
Outputs: CAMKIIA (CAMK2A) {active, O-phospho-L-threonine at 286}
Catalyst: Ca2+ [cytoplasm]
PMID: 12771126, 12482967, 10777564
Next: step 2

(2)
Inputs: TAK1 (MAP3K7)
Outputs: TAK1 (MAP3K7) {active, phosphorylated residue}
Catalyst: CAMKIIA (CAMK2A) {active, O-phospho-L-threonine at 286}
PMID: 12482967
Next: step 3

(3)
Inputs: Nemo like kinase (NLK)
Outputs: Nemo like kinase (NLK) {active, phosphorylated residue}
Catalyst: TAB family | TAK1 (MAP3K7) {active, phosphorylated residue}
Where:
  TAB family = any of TAB2, TAB1
PMID: 17952062, 12482967, 10391247
Next: step 4, step 6

(4) Complex assembly
Inputs: SETDB1 {active, O-phospho-L-threonine at 976} + Nemo like kinase (NLK) {active, phosphorylated residue} + CHD7
Outputs: Nemo like kinase/SETDB1/CHD7 {active}
Where:
  Nemo like kinase/SETDB1/CHD7 {active} = complex of CHD7, SETDB1 {active, O-phospho-L-threonine at 976}, Nemo like kinase (NLK) {active, phosphorylated residue}
PMID: 17952062
Next: step 5

(5) Complex assembly
Inputs: PPARG {active} + Nemo like kinase/SETDB1/CHD7 {active}
Outputs: Nemo like kinase/SETDB1/CHD7/PPARG
Where:
  Nemo like kinase/SETDB1/CHD7/PPARG = complex of CHD7, SETDB1 {active, O-phospho-L-threonine at 976}, Nemo like kinase (NLK) {active, phosphorylated residue}, PPARG {inactive}
PMID: 17952062

(6)
Inhibitors (-): Nemo like kinase (NLK) {active, phosphorylated residue}

(7)
Inputs: DVL
Outputs: DVL {active}
Catalyst: WNT3A-WNT5A/FZD5-FZD6/ROR2(dimer)/CTHRC1(trimer) {active, form 1} [endosome]
Where:
  DVL = any of DVL3, DVL1, DVL2
  DVL {active} = any of DVL3, DVL1, DVL2
  WNT3A-WNT5A/FZD5-FZD6/ROR2(dimer)/CTHRC1(trimer) {active, form 1} = complex of 3 CTHRC1, WNT3A-WNT5A, 2 ROR2 {active, O4'-phospho-L-tyrosine}, FZD5-FZD6
  FZD5-FZD6 = any of FZD5, FZD6
PMID: 18606138, 15509575, 15121866
Next: step 16, step 18

(8)
Inputs: Yes (YES1)
Outputs: Yes (YES1) {active}
Catalyst: WNT5A/FZD2 {active} [integral to membrane]
Where:
  WNT5A/FZD2 {active} = complex of FZD2, WNT5A {S-palmitoyl-L-cysteine at 104, N4-glycosyl-L-asparagine at 114, N4-glycosyl-L-asparagine at 120, N4-glycosyl-L-asparagine at 312, N4-glycosyl-L-asparagine at 326}
PMID: 16880514
Next: step 9

(9)
Inputs: CDC42/GDP {inactive} + GTP
Outputs: CDC42/GTP {active} + GDP
Catalyst: Yes (YES1) {active}
Where:
  CDC42/GDP {inactive} = complex of CDC42, GDP
  CDC42/GTP {active} = complex of CDC42, GTP
PMID: 16880514
Next: step 10

(10) Complex assembly
Inputs: CK1 alpha (CSNK1A1) + NFAT1 (NFATC2)
Outputs: CK1 alpha/NFAT1 {inactive}
Catalyst: CDC42/GTP {active}
Where:
  CK1 alpha/NFAT1 {inactive} = complex of NFAT1 (NFATC2), CK1 alpha (CSNK1A1)
PMID: 16880514
Next: calcineurin-NFAT signaling pathway

(11) Complex assembly
Inputs: WNT5A/FZD2/ROR2(dimer) {active} [integral to membrane] + DVL2
Outputs: WNT5A/FZD2/ROR2(dimer)/DVL2 {active} [integral to membrane]
Where:
  WNT5A/FZD2/ROR2(dimer) {active} = complex of FZD2, WNT5A {S-palmitoyl-L-cysteine at 104, N4-glycosyl-L-asparagine at 114, N4-glycosyl-L-asparagine at 120, N4-glycosyl-L-asparagine at 312, N4-glycosyl-L-asparagine at 326}, 2 ROR2 {active, O4'-phospho-L-tyrosine at 641, O4'-phospho-L-tyrosine at 645, O4'-phospho-L-tyrosine at 646}
  WNT5A/FZD2/ROR2(dimer)/DVL2 {active} = complex of DVL2, FZD2, WNT5A {S-palmitoyl-L-cysteine at 104, N4-glycosyl-L-asparagine at 114, N4-glycosyl-L-asparagine at 120, N4-glycosyl-L-asparagine at 312, N4-glycosyl-L-asparagine at 326}, 2 ROR2 {active, O4'-phospho-L-tyrosine at 641, O4'-phospho-L-tyrosine at 645, O4'-phospho-L-tyrosine at 646}
PMID: 20457807, 19910923
Next: step 12

(12) Transport
Inputs: WNT5A/FZD2/ROR2(dimer)/DVL2 {active} [integral to membrane]
Outputs: WNT5A/FZD2/ROR2(dimer)/DVL2 {active} [endosome]
Catalyst: AP2 | beta Arrestin2 (ARRB2)
Positive regulators: the process clathrin coat assembly
PMID: 19910923
Next: step 13

(13)
Inputs: RAC1/GDP {inactive, form 1} + GTP
Outputs: GDP + RAC1/GTP {active, form 1}
Catalyst: WNT5A/FZD2/ROR2(dimer)/DVL2 {active} [endosome]
Where:
  RAC1/GDP {inactive, form 1} = complex of Rac1, GDP
  RAC1/GTP {active, form 1} = complex of Rac1, GTP
PMID: 19910923
Next: JNK cascade, cell migration

(14)
Inputs: DVL
Outputs: DVL {active}
Catalyst: WNT1/FZD7-FZD1 {active} [integral to membrane]
PMID: 15121866, 11779461
Next: step 16, step 18

(15)
Inputs: DVL
Outputs: DVL {active}
Catalyst: WNT5A/FZD7/ROR2(dimer) {active} [integral to membrane]
Where:
  WNT5A/FZD7/ROR2(dimer) {active} = complex of FZD7, WNT5A {S-palmitoyl-L-cysteine at 104, N4-glycosyl-L-asparagine at 114, N4-glycosyl-L-asparagine at 120, N4-glycosyl-L-asparagine at 312, N4-glycosyl-L-asparagine at 326}, 2 ROR2 {active, O4'-phospho-L-tyrosine at 641, O4'-phospho-L-tyrosine at 645, O4'-phospho-L-tyrosine at 646}
PMID: 12839624, 18615587, 20457807
Next: step 16, step 18

(16)
Inputs: DVL {active}
Outputs: DVL {active}
Positive regulators: the process protein polymerization
PMID: 12839624, 20457807, 19910923
Next: step 17

(17)
Inputs: RAC1/GDP {inactive, form 1} + GTP
Outputs: GDP + RAC1/GTP {active, form 1}
Catalyst: DVL {active}
PMID: 11408485, 20457807
Next: JNK cascade, cell migration

(18) Complex assembly
Inputs: DAAM1 {inactive} + DVL {active}
Outputs: DVL/DAAM1 {active, form 1}
Where:
  DVL/DAAM1 {active, form 1} = complex of DVL (DVL2) {active}, DAAM1 {active}
PMID: 18162551, 11779461

(19)
Inputs: RhoA/GDP {inactive} + GTP
Outputs: RhoA/GTP {active} + GDP
Catalyst: DVL/DAAM1 {active, form 2}
Where:
  RhoA/GDP {inactive} = complex of GDP, RHOA
  RhoA/GTP {active} = complex of GTP, RHOA
  DVL/DAAM1 {active, form 2} = complex of DVL {active}, DAAM1 {active}
PMID: 18162551, 18606138, 15509575, 11779461
Next: step 20, cell migration

(20)
Inputs: ROCK1
Outputs: ROCK1 {active}
Catalyst: RhoA/GTP {active}
PMID: 15509575, 15121866, 11779461
Next: cell migration

(21) Complex assembly
Inputs: WNT5A/FZD2/ROR2(dimer) {active} [integral to membrane] + FLNA
Outputs: WNT5A/FZD2/ROR2(dimer)/FLNA {active} [integral to membrane]
Where:
  WNT5A/FZD2/ROR2(dimer)/FLNA {active} = complex of FLNA, FZD2, WNT5A {S-palmitoyl-L-cysteine at 104, N4-glycosyl-L-asparagine at 114, N4-glycosyl-L-asparagine at 120, N4-glycosyl-L-asparagine at 312, N4-glycosyl-L-asparagine at 326}, 2 ROR2 {active, O4'-phospho-L-tyrosine at 641, O4'-phospho-L-tyrosine at 645, O4'-phospho-L-tyrosine at 646}
PMID: 17101698, 18667433
Next: step 22

(22)
Inputs: JNK family
Outputs: JNK family-active (MAPK8) {active} [cell leading edge]
Catalyst: PKC zeta (PRKCZ) {active} | WNT5A/FZD2/ROR2(dimer)/FLNA {active} [integral to membrane]
Where:
  JNK family = any of Jnk1 (MAPK8), JNK2 (MAPK9), JNK3 (MAPK10)
  JNK family-active (MAPK8) {active} = any of Jnk1 (MAPK8) {active, O-phospho-L-threonine at 183, O4'-phospho-L-tyrosine at 185}, JNK2 (MAPK9) {active, O-phospho-L-threonine at 183, O4'-phospho-L-tyrosine at 185}, JNK3 (MAPK10) {active, O-phospho-L-threonine at 221, O4'-phospho-L-tyrosine at 223}
PMID: 17646398, 18667433
Next: establishment of cell polarity

(23)
Inhibitors (-): WNT5A/FZD2/ROR2(dimer) {active} [integral to membrane]
PMID: 19720827, 18215320

(24) Transport
Inputs: Ca2+
Outputs: Ca2+ [cytoplasm]
Catalyst: WNT5A/FZD2 {active} [integral to membrane]
PMID: 12482967

Members (33): ARRB2, CAMK2A, CDC42, CHD7, CSNK1A1, CTHRC1, DAAM1, DVL1, DVL2, DVL3, FLNA, FZD2, FZD5, FZD6, FZD7, MAP3K7, MAPK10, MAPK8, MAPK9, NFATC2, NLK, PPARG, PRKCZ, RAC1, RHOA, ROCK1, ROR2, SETDB1, TAB1, TAB2, WNT3A, WNT5A, YES1